Curated chemical-gene interactions, Comparative Toxicogenomics Database
Organism: organism not stated

The compound results in decreased secretion of protein:
- CCL2 (PMID 21455109)

Effects on cell and tissue processes:
- the compound results in decreased cellular senescence, in Endothelial Cells (PMID 21455109)
- the compound results in decreased response to oxidative stress, in Endothelial Cells (PMID 21455109)

Compound: glucuronyl glucosamine glycan sulfate (MeSH C007858)
